BCLAF1 (Homo sapiens): relations recorded in Comparative Toxicogenomics Database
Pathway Commons computed the links between genes from records about chemicals. Many just mean that two genes share a chemical or a treatment in the cited papers.

BCLAF1 has its expression controlled by INS [PMID 28628672]; NOG [PMID 27188386]; PIK3CA [PMID 20453058].
BCLAF1 has its state changed by AQP7 [PMID 11972053, 32406909]; AQP9 [PMID 11972053, 19341753, 32406909]; AS3MT [PMID 28537708, 32406909]; CTSL [PMID 23968587, 32406909]; GSTO1 [PMID 16930657, 32406909]; OGA; PNP [PMID 12928150, 19248796, 32406909]; SLCO1B1 [PMID 16479312, 32406909].
BCLAF1 is affected by (-)-demecolcine [PMID 23649840]; 1-chloro-2,4-dinitrobenzene [PMID 17374397]; 14-Deoxy-11,12-didehydroandrographolide [PMID 22101062]; 2-methylcholine [PMID 21179406]; 3-isobutyl-1-methyl-7H-xanthine [PMID 28628672]; 4,4'-sulfonyldiphenol [PMID 25912373, 28628672]; 4-(ethoxymethylene)-2-phenyloxazol-5-one [PMID 17374397]; Bisphenol B [PMID 34186270]; CGP 52608 [PMID 28238834]; FR900359 [PMID 37730182]; N-methyl-4-phenylpyridinium [PMID 24810058]; Selenium [PMID 19244175]; Vincristine [PMID 23649840]; Vitamin E [PMID 19244175]; acrolein [PMID 32699268, 32845096]; all-trans-retinoic acid [PMID 15498508]; alpha-pinene [PMID 32699268]; aristolochic acid A [PMID 33212167]; arsenite(3-) [PMID 32406909]; atrazine [PMID 22378314]; belinostat [PMID 19606018]; benzo[a]pyrene [PMID 20064835, 22228805, 27901495]; benzo[a]pyrene diol epoxide I [PMID 20018196, 26238291]; bis(2-chloroethyl) sulfide [PMID 19845377]; bisphenol A [PMID 28628672, 34186270].
BCLAF1 is affected by bisphenol F [PMID 34186270]; caffeine [PMID 35688186]; capsaicin [PMID 19502594]; cisplatin [PMID 21858171]; cobalt dichloride [PMID 19376846]; copper(II) sulfate [PMID 19549813]; coumarin [PMID 35688186]; coumestrol [PMID 19167446]; cypermethrin [PMID 36063984]; deoxynivalenol [PMID 22846391, 35307453]; dexamethasone [PMID 28628672]; dicrotophos [PMID 28302478]; dorsomorphin [PMID 27188386]; doxorubicin [PMID 29803840]; enzyme inhibitor [PMID 23301498]; ethanol [PMID 28986285]; ethyl methanesulfonate [PMID 23649840]; eugenol [PMID 17374397]; formaldehyde [PMID 23649840]; geraniol [PMID 27683099]; hexadecanoic acid [PMID 28073184]; hydrogen peroxide [PMID 20044591, 22489041]; indometacin [PMID 28628672]; ivermectin [PMID 32959892]; methyl methanesulfonate [PMID 23649840].
BCLAF1 is affected by ozone [PMID 32699268, 32845096]; paracetamol [PMID 21420995]; paraquat [PMID 18836921]; piroxicam [PMID 21858171]; quercetin [PMID 35688186]; ribonucleotide; rigosertib [PMID 22351695]; tamibarotene [PMID 15498508]; testosterone enanthate [PMID 17440010]; thimerosal [PMID 27188386]; trichostatin A [PMID 24935251, 28542535]; valproic acid [PMID 17963808, 22083351, 23179753, 24383497, 24935251, 25979313 and 2 more]; volatile organic compound [PMID 32699268]; vorinostat [PMID 22083351, 27188386].
BCLAF1 is in a complex with G3BP1; L3MBTL3; RORA.